SBML model, repository sybila/bn-ck-analysis: Fanconi anemia and checkpoint recovery

Publication: PMID 26385365

The FA/BRCA pathway repairs DNA interstrand crosslinks. Mutations in this pathway cause Fanconi anemia (FA), a chromosome instability syndrome with bone marrow failure and cancer predisposition. Upon DNA damage, normal and FA cells inhibit the cell cycle progression, until the G2/M checkpoint is turned off by the checkpoint recovery, which becomes activated when the DNA damage has been repaired. Interestingly, highly damaged FA cells seem to override the G2/M checkpoint. In this study we explored with a Boolean network model and key experiments whether checkpoint recovery activation occurs in FA cells with extensive unrepaired DNA damage. Computational simulations suggested that in FA mutants checkpoint recovery activity inhibits the checkpoint components despite unrepaired DNA damage, a behavior that we did not observed in wild-type simulations. This result implies that FA cells would eventually reenter the cell cycle after a DNA damage induced G2/M checkpoint arrest, but before the damage has been fixed. We observed that FA-A cells activate the G2/M checkpoint and arrest in G2 phase, but eventually reach mitosis and divide with unrepaired DNA damage, thus resolving the initial checkpoint arrest. Based on our model result we look for ectopic activity of checkpoint recovery components. We found that checkpoint recovery components, such as PLK1, are expressed to a similar extent as normal undamaged cells do, even though FA-A cells harbor highly damaged DNA. Our results show that FA cells, despite extensive DNA damage, do not loss the capacity to express the transcriptional and protein components of checkpoint recovery that might eventually allow their division with unrepaired DNA damage. This might allow cell survival but increases the genomic instability inherent to FA individuals and promotes cancer.

Compartments: cytosol

Species
- ICL: symbol S_1; initial 0; levels 0-1. Interstrand cross links
- ADD: symbol S_2; initial 0; levels 0-1. DNA adducts
- CHKREC: symbol S_3; initial 0; levels 0-1. Checkpoint Recovery Process
- HRR2: symbol S_4; initial 0; levels 0-1. Homologous Recombination repair This node represents the alternative Homologous Recombination Repair Pathway
- ATM: symbol S_5; initial 0; levels 0-1. Ataxia Telangiectasia Mutated UniProt ID: Q13315 Gene Name: ATM Gene ID: 472
- NHEJ: symbol S_6; initial 0; levels 0-1. DNA End Joining Repair protein For more info: http://www.ncbi.nlm.nih.gov/mesh/?term=nhej
- FAcore: symbol S_7; initial 0; levels 0-1. FA core complex
- DSB	: symbol S_8; initial 0; levels 0-1. Double-strand break
- TLS: symbol S_9; initial 0; levels 0-1. Proliferation cell nuclear antigen (PCNA), translesion synthesis (TLS) Abbreviated from PCNATLS to TLS UniProt AccessionID: P12004
- NUC2: symbol S_10; initial 0; levels 0-1. Nuclease mediated ICL incision
- FAHRR: symbol S_11; initial 0; levels 0-1. This node represents the proteins that act in the Homologous Recombination Repair pathway, including FANCD1N, RAD51, HRR, ssDNARPA, FANCJMLH1, MRN, and BRCA1.
- NUC1: symbol S_12; initial 0; levels 0-1. Nuclease mediated ICL incision
- FANCD2I: symbol S_13; initial 0; levels 0-1. Fanconi anemia group I protein/ Fanconi anemia group D2 protein Gene Name: FANCI/FANCD2 UniProt ID: Q9NVI1/Q9BXW9 Gene ID: 55215/2175
- p53: symbol S_14; initial 0; levels 0-1. Cellular tumor antigen p53 Gene Name: TP53 UniProt ID: P04637 NCBI Gene ID: 7157
- ATR: symbol S_15; initial 0; levels 0-1. Gene Name: ATR Ataxia Telangiectasia and Rad3-Related checkpoint protein UniProt ID: Q13535 Gene ID: 545

Logical rules
- ICL: level 1 if S_1 = 1 and not (S_8 = 1); otherwise 0
   inputs: ICL (activates), DSB	 (inhibits)
   ICL activates itself. DSB inhibits ICL.
- ADD: level 1 if S_10 = 1 and not (S_9 = 1) or S_12 = 1 and not (S_9 = 1) or S_12 = 1 and S_10 = 1 and not (S_9 = 1); otherwise 0
   inputs: NUC2 (activates), NUC1 (activates), TLS (inhibits)
   NUC1 and NUC2 activate ADD. TLS inhibits ADD.
- CHKREC: level 1 if S_11 = 1 and not (S_8 = 1) or S_9 = 1 and not (S_8 = 1) or S_4 = 1 and not (S_8 = 1) or S_6 = 1 and not (S_8 = 1) or not (S_3 = 1 or S_11 = 1 or S_4 = 1 or S_6 = 1 or S_1 = 1 or S_2 = 1 or S_8 = 1 or S_9 = 1); otherwise 0
   inputs: CHKREC (inhibits), FAHRR (activates), HRR2 (activates), NHEJ (activates), ICL (inhibits), ADD (inhibits), DSB	 (inhibits), TLS (activates)
   TLS, NHEJ, HRR2, or FAHRR activate sCHKREC. CHKREC inactivates itself. DSB inhbits CHKREC. ADD inhibits CHKREC. ICL inhibits CHKREC.
- HRR2: level 1 if S_9 = 1 and S_10 = 1 and S_8 = 1 and not (S_6 = 1 or S_3 = 1 or S_11 = 1) or S_10 = 1 and S_6 = 1 and S_1 = 1 and S_8 = 1 and not (S_3 = 1 or S_11 = 1); otherwise 0
   inputs: CHKREC (inhibits), FAHRR (inhibits), NUC2 (activates), NHEJ (dual effect), ICL (activates), DSB	 (activates), TLS (activates)
   NHEJ in conjunction with ICL, DSB, and NUC2 activates HRR2. FAHRR inhibits HRR2. NHEJ inhibits HRR2. TLS in conjunction with DSB and NUC2 activates HRR2. CHKREC inhibits HRR2.
- ATM: level 1 if S_8 = 1 and not (S_7 = 1 or S_3 = 1) or S_15 = 1 and not (S_7 = 1 or S_3 = 1); otherwise 0
   inputs: CHKREC (inhibits), ATR (activates), FAcore (inhibits), DSB	 (activates)
   ATR activates ATM. DSB activates ATM. CHKREC inhibits ATM. FAcore inhibits ATM.
- NHEJ: level 1 if S_10 = 1 and S_8 = 1 and not (S_11 = 1 or S_3 = 1 or S_4 = 1); otherwise 0
   inputs: CHKREC (inhibits), FAHRR (inhibits), NUC2 (activates), HRR2 (inhibits), DSB	 (activates)
   DSB in conjuction with NUC2 activates NHEJ. CHKREC, HRR2, or FAHRR inhibit NHEJ.
- FAcore: level 1 if S_1 = 1 and (S_15 = 1 or S_5 = 1) and not (S_3 = 1); otherwise 0
   inputs: ATR (activates), CHKREC (inhibits), ATM (activates), ICL (activates)
   ICL in conjunction with ATM or ATR activates FAcore. CHKREC negatively regulates FAcore.
- DSB	: level 1 if S_10 = 1 and not (S_11 = 1 or S_4 = 1 or S_6 = 1) or S_12 = 1 and not (S_11 = 1 or S_4 = 1 or S_6 = 1); otherwise 0
   inputs: FAHRR (inhibits), NUC2 (activates), HRR2 (inhibits), NHEJ (inhibits), NUC1 (activates)
   NUC2 activates DSB. HRR2 inhibits DSB. NHEJ inhibits DSB. FAHRR inhibits DSB. NUC1 activates DSB.
- TLS: level 1 if S_2 = 1 and not (S_3 = 1) or S_7 = 1 and S_2 = 1 and not (S_3 = 1); otherwise 0
   inputs: CHKREC (inhibits), FAcore (activates), ADD (activates)
   ADD activates TLS. CHKREC inhibits TLS. FAcore in conjunction with ADD activates TLS.
- NUC2: level 1 if S_12 = 1 and S_1 = 1 and S_14 = 1 and not (S_7 = 1 and S_13 = 1) or S_1 = 1 and (S_15 = 1 or S_5 = 1) and not (S_7 = 1 and S_13 = 1); otherwise 0
   inputs: ATR (activates), ATM (activates), FANCD2I (activates), FAcore (inhibits), ICL (activates), NUC1 (activates), p53 (activates)
   NUC1 in conjunction with p53 and ICL activates NUC2. ICL in conjunction with ATM or ATR activates NUC2. FAcore and FANCD21 activates NUC2.
- FAHRR: level 1 if S_13 = 1 and S_8 = 1 and not (S_6 = 1 and S_3 = 1); otherwise 0
   inputs: CHKREC (activates), FANCD2I (activates), NHEJ (inhibits), DSB	 (activates)
   FANCD2I in conjunction with DSB activates FAHRR. NHEJ in conjunction with CHKREC inhibits FAHRR.
- NUC1: level 1 if S_13 = 1 and S_1 = 1; otherwise 0
   inputs: FANCD2I (activates), ICL (activates)
   FANCD21 in conjunction with ICL activates NUC1.
- FANCD2I: level 1 if S_7 = 1 and (S_8 = 1 and (S_15 = 1 or S_5 = 1) or S_15 = 1 or S_5 = 1) and not (S_3 = 1); otherwise 0
   inputs: CHKREC (inhibits), ATR (activates), ATM (activates), FAcore (activates), DSB	 (activates)
   FAcore in conjunction with ATM or ATR, or DSB with ATR or ATM activate FANCD21. CHKREC inhibits FANCD21.
- p53: level 1 if S_5 = 1 and not (S_3 = 1) or S_15 = 1 and not (S_3 = 1) or S_6 = 1 and not (S_3 = 1); otherwise 0
   inputs: ATR (activates), CHKREC (inhibits), ATM (activates), NHEJ (activates)
   NHEJ, ATM, or ATR activates p53. CHKREC inhibits p53.
- ATR: level 1 if S_1 = 1 and not (S_3 = 1) or S_5 = 1 and not (S_3 = 1); otherwise 0
   inputs: CHKREC (inhibits), ATM (activates), ICL (activates)
   CHKREC inhibits ATR. ATM activates ATR. ICL activates ATR.